Organism: Homo sapiens
Category: Drug Action

## Description
Docetaxel, a semisynthetic analogue of paclitaxel, is an anticancer agent classified as a microtubule-stabilizing agent. Similar to paclitaxel, it exerts cell killing effects by disrupting mitosis in dividing cells. Microtubules are made up of α- and β- tubulin heterodimers arranged head to tail and assembled to form a cylinder. Microtubules possess complex polymerization dynamics that are essential for movement of chromosomes and proper segregation of daughter cells during mitosis. Docetaxel binds directly to the inner surface of β-subunits along the length of microtubules. Binding is thought to induce a conformational change in tubulin that increases its affinity for neighbouring molecules. At sufficiently high concentrations, docetaxel can bind to β-tubulin in a one to one ratio and stimulate microtubule polymerization. At lower clinically relevant drug concentrations, docetaxel stabilizes microtubules and prohibits further polymerization and depolymerization. Suppression of microtubule dynamics may prevent chromosomes from moving from the spindle poles to the metaphase plate slowing or preventing progression from metaphase to anaphase. Cells enter a state of mitotic arrest from which they may progress to one of several fates. The tetraploid cell may undergo unequal cell division producing aneuploid daughter cells. Alternatively, it may exit the cell cycle without undergoing cell division, a process termed mitotic slippage or adaptation. These cells may continue progressing through the cell cycle as tetraploid cells (Adaptation I), may exit G1 phase and undergo apoptosis or senescence (Adaption II), or may escape to G1 and undergo apoptosis during interphase (Adaptation III). Another possibility is cell death during mitotic arrest. Alternatively, mitotic catastrophe may occur causing cell death. Docetaxel is susceptible to cellular drug resistance caused by drug efflux via a number of multidrug resistance-associated proteins.

## Steps
1. Transport: Docetaxel [Extracellular Space] => Docetaxel [Cytoplasm]; transporter: Solute carrier organic anion transporter family member 1B3 (SLCO1B3)
2. Transport: Docetaxel [Cytosol] => Docetaxel [Extracellular Space]; transporter: Canalicular multispecific organic anion transporter 1 (ABCC2)
3. Docetaxel [Cytoplasm] + Water [Cytoplasm] + Adenosine triphosphate [Cytoplasm] => Docetaxel [Extracellular Space] + Phosphate [Cytoplasm] + Adenosine diphosphate [Cytoplasm]; catalyst: ATP-binding cassette sub-family G member 2 (ABCG2) in Cell Membrane
4. Transport: Docetaxel [Cytosol] => Docetaxel [Extracellular Space]; transporter: ATP-binding cassette sub-family G member 2 (ABCG2)
5. Transport: Docetaxel [Cytosol] => Docetaxel [Extracellular Space]; transporter: Multidrug resistance-associated protein 1 (ABCC1)
6. Docetaxel [Cytoplasm] + Water [Cytoplasm] + Adenosine triphosphate [Cytoplasm] => Docetaxel [Cytoplasm] + Phosphate [Cytoplasm] + Adenosine diphosphate [Cytoplasm]; catalyst: Canalicular multispecific organic anion transporter 1 (ABCC2) in Cell Membrane
7. Docetaxel [Cytoplasm] + Water [Cytoplasm] + Adenosine triphosphate [Cytoplasm] => Docetaxel [Extracellular Space] + Phosphate [Cytoplasm] + Adenosine diphosphate [Cytoplasm]; catalyst: Multidrug resistance-associated protein 1 (ABCC1) in Cell Membrane
8. Docetaxel [Cytosol] + Water [Cytosol] + Adenosine triphosphate [Cytosol] => Docetaxel [Cytosol] + Phosphate [Cytosol] + Adenosine diphosphate [Cytosol]; catalyst: Multidrug resistance protein 1 (ABCB1) in Cell Membrane; EC 3.6.3.44

## Regulation
Inhibition (-): Docetaxel [Cytosol]; Tubulin (TUBB1, TUBA1B) [Cytosol]; Docetaxel Inhibition Tubulin

## Linked pathways
Docetaxel Inhibition Tubulin

## Proteins
Solute carrier organic anion transporter family member 1B3 (SLCO1B3, Q9NPD5); ATP-binding cassette sub-family G member 2 (ABCG2, Q9UNQ0); Tubulin alpha-1B chain (TUBA1B, P68363); Tubulin beta-1 chain (TUBB1, Q9H4B7); Multidrug resistance-associated protein 1 (ABCC1, P33527); Canalicular multispecific organic anion transporter 1 (ABCC2, Q92887); Multidrug resistance protein 1 (ABCB1, P08183)

## Metabolites
Adenosine diphosphate; Adenosine triphosphate; Docetaxel; Phosphate; Water

## References
PMID 19625502, PMID 15057285, PMID 18068131, PMID 11780052, PMID 15489334, PMID 12665801, PMID 6646120, PMID 8619814, PMID 15618713

Pathway: Docetaxel Action Pathway (SMP0000435, PW000240)